MNXR187278: reaction in the MetaNetX namespace

Reaction: (31R)-8,12-diethylbacteriochlorophyllide c (MNXM1100624) + 2 S-adenosyl-L-methionine (MNXM1363767) + H2O (WATER) = (31R)-8,12-diethylbacteriochlorophyllide e (MNXM1100669) + 2 5'-deoxyadenosine (MNXM1103313) + 2 H(+) (MNXM1) + 2 L-methionine (MNXM738804)
Mass and charge balanced.

The same reaction in each source database:
- ModelSEED rxn47125: H2O + 2 S-Adenosyl-L-methionine + (31R)-8,12-diethylbacteriochlorophyllide c = 2 L-Methionine + 2 H+ + 2 5'-Deoxyadenosine + (31R)-8,12-diethylbacteriochlorophyllide e
